Curated lipid reactions of one Homo sapiens enzyme (SwissLipids):

- 1,2-di-(9Z-octadecenoyl)-sn-glycerol + ATP => 1,2-di-(9Z-octadecenoyl)-sn-glycero-3-phosphate + ADP + H+ [RHEA:40328]

Together, these records describe DGKH (Diacylglycerol kinase eta, Q86XP1, 2), Homo sapiens.